Text mining of the figure suggests these Homo sapiens genes: SMAD4, SMAD7, SMAD2, SMAD3, MTOR, MYF5
Text mining of the figure suggests these Mus musculus genes: Smad4, Smad7, Smad2, Smad3, Mtor, ras, Myf5, Apk

Caption: Myostatin and its signaling pathway are involved in myogenesis. The myostatin dimer first binds to ActRIIB, then to ALK4/5 to form a complex; Smad2/3/4 enters the nucleus to regulate the expression of target genes. Different transcription factors bind to the Smad2/3/4 complex, resulting in various functions of the Smad signaling pathway. Smad7 can prevent the phosphorylation of R-Smad by ActRI, thus blocking the myostatin signaling pathway mediated by Smad. The nonclassical pathway of myostatin signaling involves the PI3K/Akt/mTOR and MAPK signaling pathways, the latter of which mainly includes ERKs, JNKs, and p38MAPK. All of these pathways mediate the transcription of myogenic regulatory factors (myogenin, Myf5, MyoD), MuRF-1, and atrogin-1 to regulate myogenic differentiation and skeletal muscle quality. ActRIIB: activin receptor kinases II-B; ALK4/5: activin receptor-like kinase 4/5; R-Smad: receptor-regulated Smad; PI3K: phosphoinositide 3-kinase; Akt: protein kinase B; mTOR: mammalian target of rapamycin; MAPK: mitogen-activated protein kinase; ERK: extracellular signal-regulated kinase; JNK: c-Jun N-terminal kinase; Myf5: myogenic factor 5; MyoD: myoblast determination protein 1; MuRF-1: muscle RING-finger protein-1.
Paper: Regulation of Myostatin on the Growth and Development of Skeletal Muscle. Ming-Ming Chen, et al. Front Cell Dev Biol. 2021;9:785712. PMC8740192, F1
Pathway figure: Myostatin on the Growth and Development of Skeletal Muscle
